Investigating the Physiological Mechanisms between Resistance Training and Pain Relief in the Cancer Population: A Literature Review
Investigating the Physiological Mechanisms between Resistance Training and Pain Relief in the Cancer Population: A Literature Review. Yvonne Jiang, et al. J Cancer Ther. ;14(2):80-101. PMC10373509, F4

(a) Presynaptic neuron in the pain pathway releases excitatory neurotransmitters into the synaptic cleft activating the postsynaptic neuron. The postsynaptic neuron releases endocannabinoids which bind to CB1 receptors on the presynaptic neuron. This will act as a negative feedback loop to inhibit the release of excitatory neurotransmitters in the presynaptic neuron decreasing the sensation of pain. (b) Endocannabinoids bind to CB2 and TRPV1 receptors on immune cells inhibiting the release of the pro-inflammatory cytokine, TNF-α and activating the release of anti-inflammatory cytokines IL-6, IL-1RA, and IL-10.
